MNXR205462: reaction in the MetaNetX namespace

Reaction: (S)-carnitine (MNXM1105736) [side 1] + 17Z-Hexacosenoylcarnitine (MNXM1560546) [side 2] = (S)-carnitine (MNXM1105736) [side 2] + 17Z-Hexacosenoylcarnitine (MNXM1560546) [side 1]
Mass and charge balanced. Transport between compartments.
Compounds:
- (S)-carnitine (MNXM1105736; chebi:11060), C7H15NO3, charge 0, SMILES C[N+](C)(C)C[C@@H](O)CC(=O)[O-]
- 17Z-Hexacosenoylcarnitine (MNXM1560546; vmhM:M02111), C33H63NO4, charge 0, SMILES CCCCCCCCC=CCCCCCCCCCCCCCCCC(=O)OC(CCC(=O)[O-])[N+](C)(C)C

The same reaction in each source database:
- VMH HMR_2919: L-Carnitine [cytosol] + 17Z-Hexacosenoylcarnitine [endoplasmic reticulum] => L-Carnitine [endoplasmic reticulum] + 17Z-Hexacosenoylcarnitine [cytosol]
